Polb (MGI:MGI:97740)
GO-CAM causal activity model. Organism: Mus musculus.

Annotated activities:
- Polb has DNA-directed DNA polymerase activity [author statement supported by traceable reference: PMID 10655502]
- Polb has microtubule binding [sequence orthology: PMID 15725623]
- Polb acts causally upstream of or within somatic hypermutation of immunoglobulin genes [mutant phenotype: PMID 24388753]
- Polb acts causally upstream of or within lymph node development [mutant phenotype: PMID 24388753]
- Polb acts causally upstream of or within neuron apoptotic process [genetic interaction: PMID 15485914]
- Polb acts causally upstream of or within base-excision repair, gap-filling [author statement supported by traceable reference: PMID 10197627]
- Polb acts causally upstream of or within somatic diversification of immunoglobulins [mutant phenotype: PMID 24388753]
- Polb acts causally upstream of or within homeostasis of number of cells [mutant phenotype: PMID 24388753]
- Polb acts causally upstream of or within spleen development [mutant phenotype: PMID 24388753]
- Polb acts causally upstream of or within immunoglobulin heavy chain V-D-J recombination [mutant phenotype: PMID 24388753]
- Polb acts causally upstream of or within inflammatory response [mutant phenotype: PMID 24388753]
- Polb acts causally upstream of or within intrinsic apoptotic signaling pathway in response to DNA damage [mutant phenotype: PMID 10197627]
- Polb acts causally upstream of or within apoptotic process [mutant phenotype: PMID 24388753]
- Polb acts causally upstream of or within base-excision repair [author statement supported by traceable reference: PMID 10789676]
- Polb acts causally upstream of or within salivary gland morphogenesis [mutant phenotype: PMID 24388753]
Other statements:
- Polb (located in cytoplasm) [sequence orthology: PMID 15725623]
- Polb (located in microtubule) [sequence orthology: PMID 15725623]
- Polb (located in spindle microtubule) [sequence orthology: PMID 15725623]
- Polb (located in synaptonemal complex) [author statement supported by traceable reference: PMID 10655502]
- Polb (part of protein-containing complex) [sequence orthology: PMID 25378300]